Ortholog: putative colanic acid polymerase
KEGG ortholog K13620
Symbol: wcaD

Functional classification:
  KEGG Orthology (KO) > Not Included in Pathway or Brite > Unclassified: metabolism > Glycan metabolism

Genes in model organisms:
  Escherichia coli K-12 MG1655: wcaD

References:
  Mao Y et al. Insertion mutagenesis of wca reduces acid and heat tolerance of enterohemorrhagic Escherichia coli O157:H7. J Bacteriol 183:3811-5 (2001) PMID:11371548
  Stevenson G et al. Organization of the Escherichia coli K-12 gene cluster responsible for production of the extracellular polysaccharide colanic acid. J Bacteriol 178:4885-93 (1996) PMID:8759852
